Regulated operon: yxaC
Organism: Bacillus subtilis 168
Source: DBTBS 4.1

Genes
Genes Synonyms Direction Genome position Function COG ID
yxaC
+ 4110217..4110909 COG1346M

Operon evidence: Northern blotting (1.3 kb transcript); upstream and downstream genes are on the opposite strand
Reference: Yoshida K, et al. (2000)

Promoters

No Data

Terminator

Terminator sequence Absolute position Position from stop codon Free energy [kcal/mol] Downstream of
AGAAAGACTGCCCCGGGGGAGGGCAGTCTTTTTCGTTTAAGAA
     >>>>>>>>       <<<<<<<<
4110918..4110940
9..31
-16.1
yxaC
